Pathway figure: Heterogeneous responses of normal and malignant B cells upon CpG ODNs stimulation
Paper: Heterogeneity of Toll-like receptor 9 signaling in B cell malignancies and its potential therapeutic application. Ling Bai, et al. J Transl Med. 2017;15:51. PMC5329966, Fig. 3
Automatic matches of the figure's words to Homo sapiens gene names (unchecked): FAS, TLR9, STAT1, MYD88, IRAK4, IRAK1, TRAF6, BAX, CD80, CD86

Caption: Heterogeneous responses of normal and malignant B cells upon CpG ODNs stimulation. Activation of TLR9 results in the recruitment of MyD88 to initiate the activation of NF-κB, JNK, and p38 MAPK signaling pathways. Arrows represent activation. Bars represent inhibition. Activation of the NF-κB signaling pathway exerts both antiapoptotic and proapoptotic effects. In normal B cells (black lines), activation of NF-κB upregulates the expression of BCL-XL, which blocks cytochrome c release and protects B cells from apoptosis. However, upon treatment of the mouse B-cell lymphoma cell line CH27 with CpG ODNs, overexpression of c-Myc results in transient activation of NF-κB and subsequent inhibition of NF-κB activation (red bar). And then, c-Myc promotes tumor necrosis factor-induced apoptosis by decreasing BCL-XL expression and increasing FAS expression. In MM cells (purple lines), NF-κB is involved in the activation of Ras-dependent MAPK cascades and the JAK/STAT3 signaling pathway, which is associated with the proliferation of processed IL-6. In B-CLL cells (blue lines), activation of the NF-κB signaling pathway induces autocrine IL-10 secretion, which further induces phosphorylation and activation of the signal transducer and activator of transcription 1, resulting in the cleavage and activation of caspases as well as the subsequent apoptosis of B-CLL cells (MyD88 myeloid differentiation antigen 88, IFN interferon, CLL chronic lymphocytic leukemia, MM multiple myeloma, MAPK mitogen-activated protein kinases, PI3K phosphatidylinositol 3-kinase, DR5 death receptor 5, TRAIL TNF-related apoptosis-inducing ligand, STAT1 signal transducer and activator of transcription 1)
